Pentose Phosphate Pathway in an organism that the file does not name
Subsystem of OptFlux repository model iAI549, a genome-scale metabolic model of an organism that the file does not name. It holds 8 reactions and 7 genes.

1. GTP diphosphokinase, EC 2.7.6.5
   ATP + GTP => AMP + Guanosine 3 diphosphate 5 triphosphate + H  (cytosol)
   Genes: 2

2. ribose 5 phosphate isomerase, EC 5.3.1.6
   alpha D Ribose 5 phosphate <=> D Ribulose 5 phosphate  (cytosol)
   Genes: 159

3. ribulose 5 phosphate 3 epimerase, EC 5.1.3.1
   D Ribulose 5 phosphate <=> D Xylulose 5 phosphate  (cytosol)
   Genes: 158

4. transketolase, EC 2.2.1.1
   alpha D Ribose 5 phosphate + D Xylulose 5 phosphate <=> Glyceraldehyde 3 phosphate + Sedoheptulose 7 phosphate  (cytosol)
   Genes: 160

5. transaldolase, EC 2.2.1.2
   Glyceraldehyde 3 phosphate + Sedoheptulose 7 phosphate <=> D Erythrose 4 phosphate + D Fructose 6 phosphate  (cytosol)
   Genes: 365

6. Erythrose 4 phosphate dehydrogenase, EC 1.2.1.72
   D Erythrose 4 phosphate + H2O + NAD+ <=> 4 Phospho D erythronate + 2 H + Nicotinamide adenine dinucleotide reduced  (cytosol)
   Genes: 143

7. transketolase, EC 2.2.1.1
   D Erythrose 4 phosphate + D Xylulose 5 phosphate <=> D Fructose 6 phosphate + Glyceraldehyde 3 phosphate  (cytosol)
   Genes: 160

8. sedoheptulose 7 phosphate isomerase, EC 5.3.1.28
   Sedoheptulose 7 phosphate <=> D Glycero D manno heptose 7 phosphate  (cytosol)
   Genes: 423